Organism: not recorded
EC: 1.2.1.41

## Function
Catalyzes the NADPH-dependent reduction of L-glutamate 5-phosphate into L-glutamate 5-semialdehyde and phosphate. The product spontaneously undergoes cyclization to form 1-pyrroline-5-carboxylate.

## Reactions catalysed
L-Glutamyl 5-phosphate + NADPH + Hydrogen Ion <=> L-Glutamic γ-semialdehyde + Phosphate + NADP

Enzyme or complex: Gamma-glutamyl phosphate reductase (proA, UniProt F8JPU7)